Putrescine biosynthesis via agmatine pathway in Neisseria gonorrhoeae (strain ATCC 700825 / FA 1090)

Class: Amine and polyamine biosynthesis

Sub-pathway: putrescine from agmatine
Step 1 of 1: Agmatinase, gene speB (NGO_1486), UniProt Q5F6R3, EC 3.5.3.11
  agmatine + H2O = urea + putrescine [RHEA:13929]
  Cofactors: Mn(2+)
  Function: Catalyzes the formation of putrescine from agmatine.
  Evidence for the pathway: by sequence model
